Mrpl13 (MGI:MGI:2137218)
GO-CAM causal activity model. Organism: Mus musculus.

Annotated activities:
- Mrpl13 acts causally upstream of or within translation [GO_REF:0000008]
- Mrpl13 has structural constituent of ribosome [GO_REF:0000008]
Other statements:
- Mrpl13 (located in mitochondrial ribosome) [PMID 24703694]
- Mrpl13 (located in mitochondrion) [PMID 18614015]
- Mrpl13 (part of mitochondrial large ribosomal subunit) [PMID 21531335]